manganese tetrakis-(N-ethyl-2 pyridyl) porphyrin
Rattus norvegicus, Comparative Toxicogenomics Database, MeSH C520506

Interactions in context:
- manganese tetrakis-(N-ethyl-2 pyridyl) porphyrin inhibits the reaction [[Glucose co-treated with Oxygen] affects the activity of ACO2 protein] (PMID 11520895)
